Pathway: thiamine diphosphate biosynthesis
Organism: Caulobacter sp. (strain K31)

Class: Cofactor biosynthesis

Member: Phosphomethylpyrimidine synthase, gene thiC (Caul_3175), UniProt B0T2Q1, EC 4.1.99.17
  5-amino-1-(5-phospho-beta-D-ribosyl)imidazole + S-adenosyl-L-methionine = 4-amino-2-methyl-5-(phosphooxymethyl)pyrimidine + CO + 5'-deoxyadenosine + formate + L-methionine + 3 H(+) [RHEA:24840]
  Cofactors: [4Fe-4S] cluster
  Function: Catalyzes the synthesis of the hydroxymethylpyrimidine phosphate (HMP-P) moiety of thiamine from aminoimidazole ribotide (AIR) in a radical S-adenosyl-L-methionine (SAM)-dependent reaction.
  Evidence for the pathway: by sequence model
Member: Thiazole synthase, gene thiG (Caul_2568), UniProt B0SXB0, EC 2.8.1.10
  [ThiS sulfur-carrier protein]-C-terminal-Gly-aminoethanethioate + 2-iminoacetate + 1-deoxy-D-xylulose 5-phosphate = [ThiS sulfur-carrier protein]-C-terminal Gly-Gly + 2-[(2R,5Z)-2-carboxy-4-methylthiazol-5(2H)-ylidene]ethyl phosphate + 2 H2O + H(+) [RHEA:26297]
  Location: Cytoplasm
  Evidence for the pathway: by sequence model

Sub-pathway: thiamine phosphate from 4-amino-2-methyl-5-diphosphomethylpyrimidine and 4-methyl-5-(2-phosphoethyl)-thiazole
Step 1 of 1: Thiamine-phosphate synthase, gene thiE (Caul_0750), UniProt B0SUK3, EC 2.5.1.3
  2-[(2R,5Z)-2-carboxy-4-methylthiazol-5(2H)-ylidene]ethyl phosphate + 4-amino-2-methyl-5-(diphosphooxymethyl)pyrimidine + 2 H(+) = thiamine phosphate + CO2 + diphosphate [RHEA:47844]
  2-(2-carboxy-4-methylthiazol-5-yl)ethyl phosphate + 4-amino-2-methyl-5-(diphosphooxymethyl)pyrimidine + 2 H(+) = thiamine phosphate + CO2 + diphosphate [RHEA:47848]
  4-methyl-5-(2-phosphooxyethyl)-thiazole + 4-amino-2-methyl-5-(diphosphooxymethyl)pyrimidine + H(+) = thiamine phosphate + diphosphate [RHEA:22328]
  Cofactors: Mg(2+)
  Evidence for the pathway: by sequence model
